EC 3.1.3.48: protein-tyrosine-phosphatase (BRENDA) (part 22 of 26)
Reaction: [a protein]-tyrosine phosphate + H2O = [a protein]-tyrosine + phosphate

Protein in Bos taurus: studied in [Lim Tung 1987, Lau 1985, Buzalaf 1998, Ingebritsen 1991, Singh 1990]; enzymes Y-1, Y-2 and Y-3 [Chernoff 1983]; isoform low molecular mass protein tyrosine phosphatase [Granjeiro 2004]
Natural substrates and products in Bos taurus: FMN + H2O -> ? (lung enzyme) [Buzalaf 1998]; phosphotyrosine + H2O -> tyrosine + phosphate (lung enzyme) [Buzalaf 1998]
Substrates and products in Bos taurus: poly(Glu,Tyr) + H2O -> ? + phosphate [Lim Tung 1987]; 4-nitrophenyl phosphate + H2O -> 4-nitrophenol + phosphate [Lau 1985, Buzalaf 1998]; phosphotyrosine + H2O -> tyrosine + phosphate [Lau 1985]; phosphotyrosyl-casein + H2O -> ? + phosphate [Chernoff 1983, Ingebritsen 1991, Singh 1990]; 1-naphthyl phosphate + H2O -> 1-naphthol + phosphate (89.3% of the activity with 4-nitrophenyl phosphate, lung enzyme) [Buzalaf 1998]; FMN + H2O -> ? + phosphate (71.8% of the activity with 4-nitrophenyl phosphate, lung enzyme) [Buzalaf 1998]; phosphotyrosine + H2O -> tyrosine + phosphate (45.2% of the activity with 4-nitrophenyl phosphate, lung enzyme) [Buzalaf 1998]
Activators (+) in Bos taurus: EDTA (activation) [Lim Tung 1987]
Inhibitors (-) in Bos taurus: H3VO4 [Lim Tung 1987, Chernoff 1983, Singh 1990]; Zn2+ [Lim Tung 1987, Buzalaf 1998]; NaF [Chernoff 1983]; Cu2+ (lung enzyme) [Buzalaf 1998]; Fe2+ (lung enzyme) [Buzalaf 1998]; L-Tartrate (no inhibition of lung enzyme) [Buzalaf 1998]; NaF (no inhibition of lung enzyme) [Buzalaf 1998]; p-chloromercuribenzoate (lung enzyme) [Buzalaf 1998]; Ca2+ [Singh 1990]; diphosphate [Singh 1990]; Mn2+ [Singh 1990]; Ni2+ [Singh 1990]; phosphate [Singh 1990]; n-dodecyl trimethylammonium bromide (pH 7.0, inactivation at concentration 10fold higher than critical micellar concentration) [Granjeiro 2004]; n-hexadecyl trimethylammonium bromide (pH 7.0, inactivation at concentration 10fold higher than critical micellar concentration) [Granjeiro 2004]; n-tetradecyl trimethylammonium bromide (pH 7.0, inactivation at concentration 10fold higher than critical micellar concentration) [Granjeiro 2004]; sodium decylsulfate (at concentration 10fold lower than critical micellar concentration, complete inactivation. Inactivation is independent of pH-value, irreversible and not affected by NaCl. Presence of phosphate protects) [Granjeiro 2004]; sodium dodecylsulfate (at concentration 10fold lower than critical micellar concentration, complete inactivation. Inactivation is independent of pH-value, irreversible and not affected by NaCl. Presence of phosphate protects) [Granjeiro 2004]; sodium octylsulfate (at concentration 10fold lower than critical micellar concentration, complete inactivation. Inactivation is independent of pH-value, irreversible and not affected by NaCl. Presence of phosphate protects) [Granjeiro 2004]; Sodium tetradecylsulfate (at concentration 10fold lower than critical micellar concentration, complete inactivation. Inactivation is independent of pH-value, irreversible and not affected by NaCl. Presence of phosphate protects) [Granjeiro 2004]
KM in Bos taurus: 0.012 mM for phosphotyrosine (pH 7) [Lau 1985]; 0.014 mM for 4-nitrophenyl phosphate (pH 7) [Lau 1985]; 0.064 mM for 4-nitrophenyl phosphate (pH 8) [Lau 1985]; 0.083 mM for phosphotyrosine (pH 8) [Lau 1985]; 0.36 mM for phosphotyrosine (pH 9) [Lau 1985]; 0.44 mM for 4-nitrophenyl phosphate (pH 9) [Lau 1985]
Specific activity in Bos taurus: 0.0975 µmol/min/mg [Lim Tung 1987]; 47 µmol/min/mg [Buzalaf 1998]
Localisation in Bos taurus: cytosol [Lim Tung 1987, Ingebritsen 1991, Singh 1990]
Source tissue in Bos taurus: spleen [Lim Tung 1987]; bone [Lau 1985]; brain [Chernoff 1983, Ingebritsen 1991, Singh 1990]; heart [Chernoff 1983]; lung [Buzalaf 1998]; kidney [Granjeiro 2004]
Subunits in Bos taurus: monomer (1 * 52000, SDS-PAGE) [Lim Tung 1987]; x * 17800, SDS-PAGE [Granjeiro 2004]
Molecular weight in Bos taurus: 50000 Da (gel filtration) [Lim Tung 1987]; 52000 Da (1 * 52000, SDS-PAGE) [Lim Tung 1987]; 17800 Da (x * 17800, SDS-PAGE) [Granjeiro 2004]
pH optimum in Bos taurus: 6.5-7 [Lim Tung 1987]; 5.5 (substrate 4-nitrophenyl phosphate) [Lau 1985]; 6 (phosphotyrosine) [Lau 1985]; 7 (substrate phosphotyrosyl histone) [Lau 1985]; 5 [Buzalaf 1998]
Thermal stability in Bos taurus: 60 °C (20% loss of activity after 30 min) [Lau 1985]
Stability in Bos taurus: very susceptible to proteolytic degradation [Lim Tung 1987]
Storage in Bos taurus: 4°C, stable for at least 4 months [Lau 1985]
Purification in Bos taurus: separation of seven cytosolic enzymes [Ingebritsen 1991]

Protein in Metarhizium anisopliae: studied in [Li 2006]; A1X864 (i.e. Metarhizium acridum) [Zhang 2017]
Natural substrates and products in Metarhizium anisopliae: [a protein]-tyrosine phosphate + H2O -> [a protein]-tyrosine + phosphate [Zhang 2017]
Substrates and products in Metarhizium anisopliae: ATP + H2O -> ADP + phosphate (9.5% activity compared to TRDIpYETDYYRK) [Li 2006]; no activity against phytic acid, ADP, AMP, O-phospho-L-serine or O-phospho-L-threonine [Li 2006]; O-phospho-L-tyrosine + H2O -> L-tyrosine + phosphate [Li 2006]; p-nitrophenyl phosphate + H2O -> p-nitrophenol + phosphate (60.3% activity compared to TRDIpYETDYYRK) [Li 2006]; TRDIpYETDYYRK + H2O -> TRDIYETDYYRK + phosphate (100% activity) [Li 2006]; substrate specificity evaluation, the purified recombinant enzyme exhibits high activity on O-phospho-L-tyrosine [Zhang 2017]; O-phospho-L-tyrosine + H2O -> tyrosine + phosphate [Zhang 2017]; [protein Golgi p230]-tyrosine phosphate + H2O -> [protein Golgi p230]-tyrosine + phosphate [Zhang 2017]
Metals and ions in Metarhizium anisopliae: Ba2+ (42.5% increase of activity at 20 mM) [Li 2006]; Mn2+ (9.2% increase of activity at 20 mM) [Li 2006]; Mg2+, Co2+, or Ca2+ have no effect on activity [Li 2006]; Ba2+ (activates) [Zhang 2017]; Ca2+ (activates) [Zhang 2017]; Co2+ (activates) [Zhang 2017]; Mg2+ (activates) [Zhang 2017]; Mn2+ (activates) [Zhang 2017]
Activators (+) in Metarhizium anisopliae: beta-mercaptoethanol (6% increase of activity at 20 mM) [Li 2006]; dithiothreitol (7.4% increase of activity at 20 mM) [Li 2006]
Inhibitors (-) in Metarhizium anisopliae: Ag+ (16.6% inhibition at 2 mM) [Li 2006]; Cu2+ (32.2% inhibition at 2 mM) [Li 2006]; Fe2+ (34.5% inhibition at 2 mM) [Li 2006]; molybdate (92.2% inhibition at 5 mM) [Li 2006]; EDTA, sodium tartrate, sodium fluoride, or okadaic acid have no effect on activity [Li 2006]; N-Methylmaleimide (76.3% inhibition at 0.5 mM) [Li 2006]; orthovanadate (24.5% inhibition at 5 mM) [Li 2006]; tungstate (16.3% inhibition at 20 mM) [Li 2006]; Zn2+ (75.2% inhibition at 5 mM) [Li 2006]; 2-mercaptoethanol [Zhang 2017]; Cu2+ [Zhang 2017]; dithiothreitol [Zhang 2017]; fluoride [Zhang 2017]; N-ethylmaleimide [Zhang 2017]; Zn2+ [Zhang 2017]
Specific activity in Metarhizium anisopliae: 0.045 µmol/min/mg (culture medium, using p-nitrophenyl phosphate as a substrate) [Li 2006]; 8.681 µmol/min/mg (after 192.9fold purification, using p-nitrophenyl phosphate as a substrate) [Li 2006]
Function in Metarhizium anisopliae: physiological function (the protein tyrosine phosphatase (PTPase) plays an important role in insect immune system. The enzyme specifically dephosphorylate trans-Golgi p230 in vitro) [Zhang 2017]
Subunits in Metarhizium anisopliae: x * 85000, about, recombinant enzyme [Zhang 2017]
Molecular weight in Metarhizium anisopliae: 82500 Da (SDS-PAGE) [Li 2006]
pH optimum in Metarhizium anisopliae: 5.5 [Li 2006]; 6.5 (recombinant enzyme) [Zhang 2017]
Temperature optimum in Metarhizium anisopliae: 75 °C [Li 2006]; 70 °C (recombinant enzyme) [Zhang 2017]
pI in Metarhizium anisopliae: 9.5 (isoelectric focusing) [Li 2006]; 6.15 (recombinant enzyme) [Zhang 2017]
pH stability in Metarhizium anisopliae: 3-9.5 (at 30°C) [Li 2006]; 4.5-8 (stable at 70°C, but activity decreases markedly at pH below 4.5 or pH above 8.0) [Li 2006]
Thermal stability in Metarhizium anisopliae: 30-70 °C (remains stable after 1 h at up to 70°C) [Li 2006]; 80 °C (loses 31% activity after 10 min at 80°C) [Li 2006]; 90 °C (complete loss of activity after 10 min at 90°C) [Li 2006]
Cloning in Metarhizium anisopliae: gene ptpase, recombinant expression in Pichia pastoris [Zhang 2017]
Purification in Metarhizium anisopliae: ConA-Sepharose 4B column chromatography, HighQ anion resin chromatography, and 25S cation resin column chromatography [Li 2006]
Names used in Metarhizium anisopliae: protein tyrosine phosphatase [Li 2006, Zhang 2017]; PTPase [Li 2006, Zhang 2017]; acid phosphatase [Zhang 2017]; CQMa102 phosphatase [Zhang 2017]

Protein in Yersinia enterocolitica: yopH (P15273) (encoded on a virulence plasmid) [Fauman 1996]; studied in [Zhang 1992, Zhang 2003, Czyryca 2001, Kolmodin 2001, Montagna 2001, Chatterjee 2008]
Reaction and mechanism in Yersinia enterocolitica: [a protein]-tyrosine phosphate + H2O = [a protein]-tyrosine + phosphate (mechanism) [Fauman 1996, Zhang 1992]; [a protein]-tyrosine phosphate + H2O = [a protein]-tyrosine + phosphate (mechanism, transition state of reaction, kinetic isotope effects, overview) [Zhang 2003]; [a protein]-tyrosine phosphate + H2O = [a protein]-tyrosine + phosphate (mechanism, kinetic isotope effects) [Czyryca 2001]; [a protein]-tyrosine phosphate + H2O = [a protein]-tyrosine + phosphate (overview on mechanism and transition state) [Kolmodin 2001]
Natural substrates and products in Yersinia enterocolitica: essential for virulence of the bacteria responsible for the plague [Zhang 2003]
Substrates and products in Yersinia enterocolitica: 4-nitrophenyl phosphate + H2O -> 4-nitrophenol + phosphate [Fauman 1996, Zhang 1992]; the enzyme contains a Cys(X5)Arg catalytic domain [Chatterjee 2008]
Inhibitors (-) in Yersinia enterocolitica: overview, development of inhibitors [Zhang 2003]; the inhibition mechanism of [RuIII(EDTA)(OH2/OH)]1-/2- shows similar interactions, that may be important in the anti-cancer properties of the active forms of many Ru pro-drugs [Chatterjee 2008]; pervanadate (pervanadate inhibits PTP by irreversibly oxidizing the catalytic cysteine of PTP) [Chatterjee 2008]; vanadate (enzyme inhibition by vanadate takes place through an oxidant-independent pathway, the inhibition is reversible with EDTA) [Chatterjee 2008]; [RuIII(EDTA)(OH2/OH)]1-/2- (RuIII-EDTA inhibits PTP, like vanadate, through an oxidant-independent pathway. It inhibits PTP at physiological pH values by a mechanism that involves binding of the Cys residue of the catalytic domain of the enzyme, overview. At pH 7.4, the Ru-EDTA complex exists as a mixture of aqua and hydroxo-species. The inhibition is reversible or inhibited by glutathione) [Chatterjee 2008]
Ki in Yersinia enterocolitica: Ru(III) complexes with thiolato groups, stopped-flow kinetic studies with both RuIII-EDTA and RuIII-hEDTRA with the thiol-containing biomolecules, GSH or Cys, in the buffer [Chatterjee 2008]
KM in Yersinia enterocolitica: 0.89-57.7 mM for 4-nitrophenyl phosphate (value strongly dependent on ionic strength and pH) [Zhang 1992]
kcat in Yersinia enterocolitica: 6.2-1440 s-1 for 4-nitrophenyl phosphate (value strongly dependent on ionic strength and pH) [Zhang 1992]
Specific activity in Yersinia enterocolitica: 799 µmol/min/mg (enzyme Yop51) [Zhang 1992]; 806 µmol/min/mg (enzyme Yop51*, point mutation C235R) [Zhang 1992]; 1233 µmol/min/mg (enzyme Yop51 DELTA162, catalytic domain) [Zhang 1992]
Localisation in Yersinia enterocolitica: cytosol [Zhang 1992]
Source tissue in Yersinia enterocolitica: commercial preparation [Chatterjee 2008]
Variants in Yersinia enterocolitica: C235R (indistinguishable from wild-type, the truncated enzyme YOP*DELTA162 has no altered catalytic properties) [Zhang 1992]; D356N (dramatically reduced activity, D356 acts as general acid/base) [Zhang 2003]; overview [Zhang 2003]; R409A (dramatical decrease in kcat, 26-fold increase in Km-value) [Zhang 2003]; R409K (dramatical decrease in kcat, 1.9-fold increase in Km-value) [Zhang 2003]; A33D (interferes with substrate binding) [Montagna 2001]; study on regions for substrate binding and for chaperone binding for translocation [Montagna 2001]; N34D (interferes with substrate binding) [Montagna 2001]; Q11R (interferes with substrate binding) [Montagna 2001]; V31G (interferes with substrate binding) [Montagna 2001]; C235R (the mutation results in enhanced enzyme stability) [Chatterjee 2008]
Subunits in Yersinia enterocolitica: monomer (1 * 35000, Yop51*DELTA162, catalytic domain, SDS-PAGE) [Zhang 1992]; monomer (1 * 51000, enzymes Yop51 and Yop51*, SDS-PAGE) [Zhang 1992]; overview on structural properties [Kolmodin 2001]
Molecular weight in Yersinia enterocolitica: 35000 Da (enzyme Yop51*Delta162, catalytic domain, gel filtration) [Zhang 1992]; 49800 Da (enzymes Yop51, Yop51*, sedimentation equilibrium centrifugation) [Zhang 1992]; 51000 Da (1 * 51000, enzymes Yop51 and Yop51*, SDS-PAGE) [Zhang 1992]; 74000 Da (enzymes Yop51, Yop51*, gel filtration) [Zhang 1992]
pH optimum in Yersinia enterocolitica: 7 (assay at) [Chatterjee 2008]
Temperature optimum in Yersinia enterocolitica: 37 °C (assay at) [Chatterjee 2008]
Stability in Yersinia enterocolitica: DTT stabilizes the enzyme [Chatterjee 2008]
Storage in Yersinia enterocolitica: 4°C, 100 mM acetate, pH 5.7, 1 mM EDTA, ionic strength 0.15, several months, no loss of activity [Zhang 1992]; -70°C, 2-3 months, loss of activity, DTT stabilizes [Chatterjee 2008]
Crystal structure in Yersinia enterocolitica: crystal structure [Fauman 1996]; overview [Kolmodin 2001]
Cloning in Yersinia enterocolitica: expression of Yop51 and Yop51*, a C235R point mutation and expression of the catalytic domain, residues 163-468 in Escherichia coli [Zhang 1992]
Names used in Yersinia enterocolitica: protein tyrosine phosphatase [Chatterjee 2008]; PTP [Chatterjee 2008]

Protein in Oryctolagus cuniculus: studied in [Rotenberg 1987, Ballou 1986, Granot-Attas 2008, Kakazu 2008]
Substrates and products in Oryctolagus cuniculus: phosphorylated c-Src + H2O -> c-Src + phosphate (dephosphorylation occurs at Tyr-527) [Granot-Attas 2008]; DADEpYIPQQG + H2O -> DADEYIPQQG + phosphate (specific substrate for PTP1B) [Kakazu 2008]; phosphorylated c-MET + H2O -> c-MET + phosphate (PTP1B and SHP-2 are bound to the c-Met receptor to control its activity, PTP1B acts as a negative regulator, increased binding and phosphorylation of SHP-2 coincide with maximal stimulation of c-Met, therefore acting as a positive regulator) [Kakazu 2008]; phosphorylated p85 -> p85 + phosphate [Kakazu 2008]; RRLIEDAEpYAARG + H2O -> RRLIEDAEYAARG + phosphate [Kakazu 2008]
Inhibitors (-) in Oryctolagus cuniculus: H3VO4 [Rotenberg 1987, Ballou 1986]; ATP [Ballou 1986]; diphosphate [Ballou 1986]; phosphotyrosine [Ballou 1986]; PO43- [Ballou 1986]; Zn2+ [Ballou 1986]; potassium bisperoxo(1,10-phenanthroline)oxovanadate (potent PTP inhibitor) [Kakazu 2008]
Localisation in Oryctolagus cuniculus: plasma membrane [Rotenberg 1987]; cytosol (SHP-2, PTEN, and MSP) [Kakazu 2008]; endoplasmic reticulum (PTP1B) [Kakazu 2008]; membrane (PTP1B and LAR) [Kakazu 2008]
Source tissue in Oryctolagus cuniculus: kidney [Rotenberg 1987, Ballou 1986, Granot-Attas 2008]; brain [Ballou 1986, Granot-Attas 2008]; heart [Ballou 1986]; liver [Ballou 1986]; hematopoietic cell [Granot-Attas 2008]; osteoclast (PTP-oc is expressed quite strongly in osteoclasts and positively regulates osteoclast production and activity) [Granot-Attas 2008]; cornea [Kakazu 2008]; corneal epithelium [Kakazu 2008]
Cloning in Oryctolagus cuniculus: expressed in U-937 cells [Granot-Attas 2008]
Names used in Oryctolagus cuniculus: PPT-phosphatase [Rotenberg 1987]; Cryp-2 [Granot-Attas 2008]; GLEPP-1 [Granot-Attas 2008]; protein tyrosine phosphatase [Granot-Attas 2008]; PTP [Granot-Attas 2008]; PTP-F [Granot-Attas 2008]; PTP-oc (the protein is produced from the distal promotor, PTP-oc is identical to PTPRO, except that its extracellular domain is extremely short with eight amino acids in all) [Granot-Attas 2008]; PTP-U2 [Granot-Attas 2008]; PTPRO (a receptor-type PTP, the protein is produced from the distal promotor) [Granot-Attas 2008]; PTPRO, truncated (the protein is produced from the proximal promotor) [Granot-Attas 2008]; PTPRO-FL [Granot-Attas 2008]; PTPROt (the protein is produced from the proximal promotor) [Granot-Attas 2008]; RPTP-BK [Granot-Attas 2008]; LAR [Kakazu 2008]; MSP [Kakazu 2008]; protein tyrosine phosphatase-1B [Kakazu 2008]; PTEN [Kakazu 2008]; PTP1B [Kakazu 2008]; SHP-1 (also known as PTP1C and SH-PTP1) [Kakazu 2008]; SHP-2 (also known as PTP1D and SH-PTP2) [Kakazu 2008]

Protein in Drosophila melanogaster: studied in [Fukami 1982, Foulkes 1983, Chang 2008]
Substrates and products in Drosophila melanogaster: phosphorylated Abelson interacting protein + H2O -> Abelson interacting protein + phosphate [Chang 2008]; phosphorylated Abl tyrosine kinase + H2O -> Abl tyrosine kinase + phosphate [Chang 2008]; phosphorylated Ack protein + H2O -> Ack protein + phosphate [Chang 2008]; phosphorylated Down syndrome cell adhesion molecule + H2O -> Down syndrome cell adhesion molecule + phosphate [Chang 2008]; phosphorylated eukaryotic-initiation-factor-4G + H2O -> eukaryotic-initiation-factor-4G + phosphate [Chang 2008]; phosphorylated fragile X related + H2O -> fragile X related + phosphate [Chang 2008]; phosphorylated HEM protein + H2O -> HEM protein + phosphate [Chang 2008]; phosphorylated hepatocyte growth factor regulated tyrosine kinase substrate + H2O -> hepatocyte growth factor regulated tyrosine kinase substrate + phosphate [Chang 2008]; phosphorylated Hsc-70-4 + H2O -> Hsc-70-4 + phosphate [Chang 2008]; phosphorylated IGF-II mRNA-binding protein + H2O -> IGF-II mRNA-binding protein + phosphate [Chang 2008]; phosphorylated Lasp protein + H2O -> Lasp protein + phosphate [Chang 2008]; phosphorylated PDGF- and VEGF-receptor related + H2O -> PDGF- and VEGF-receptor related + phosphate [Chang 2008]; phosphorylated poly(A)-binding protein + H2O -> poly(A)-binding protein + phosphate [Chang 2008]; phosphorylated polychaetoid + H2O -> polychaetoid + phosphate [Chang 2008]; phosphorylated rasputin + H2O -> rasputin + phosphate [Chang 2008]; phosphorylated RhoGAP15B + H2O -> RhoGAP15B + phosphate [Chang 2008]; phosphorylated SCAR + H2O -> SCAR + phosphate [Chang 2008]; phosphorylated SH3PX1 + H2O -> SH3PX1 + phosphate [Chang 2008]; phosphorylated specifically Rac1-associated protein 1 + H2O -> specifically Rac1-associated protein 1 + phosphate [Chang 2008]
Metals and ions in Drosophila melanogaster: Mg2+ (no effect) [Fukami 1982]; Mn2+ (no effect) [Fukami 1982]
Inhibitors (-) in Drosophila melanogaster: 1-p-Bromotetramisole oxalate (tetramizole no effect) [Fukami 1982]; L-Dopa [Fukami 1982]; L-phenylalanine [Fukami 1982]; NaF [Fukami 1982]; Zn2+ [Fukami 1982, Foulkes 1983]
Localisation in Drosophila melanogaster: membrane [Chang 2008]; nucleus [Chang 2008]
Source tissue in Drosophila melanogaster: larva [Fukami 1982]; S2 cell [Chang 2008]
Variants in Drosophila melanogaster: C237S (catalytically dead mutant) [Chang 2008]; D203A (substrate-trapping mutant) [Chang 2008]
Molecular weight in Drosophila melanogaster: 61000 Da (nucleus-localized enzyme form, calculated from amino acid sequence) [Chang 2008]; 62100 Da (membrane-localized enzyme form, calculated from amino acid sequence) [Chang 2008]
pH optimum in Drosophila melanogaster: 6.5-7 [Fukami 1982]; 7-7.5 (phosphate transfer) [Fukami 1982]
pH range in Drosophila melanogaster: 5-9 [Fukami 1982]
Cloning in Drosophila melanogaster: expressed in Escherichia coli BL21 DE3 cells [Chang 2008]
Purification in Drosophila melanogaster: Ni-NTA Sepharose column chromatography [Chang 2008]
Names used in Drosophila melanogaster: dPTP61F (dPTP61F plays a central role in counteracting PTK-mediated signaling pathways as well as in regulating actin reorganization and remodeling through tyrosine dephosphorylation of critical substrates in Drosophila) [Chang 2008]; protein tyrosine phosphatase [Chang 2008]; PTK [Chang 2008]; PTP [Chang 2008]

Protein in Setaria cervi: studied in [Singh 2015]
Natural substrates and products in Setaria cervi: [a protein]-tyrosine phosphate + H2O -> [a protein]-tyrosine + phosphate [Singh 2015]
Substrates and products in Setaria cervi: 4-nitrophenyl phosphate + H2O -> 4-nitrophenol + phosphate (acid phosphatase activity, best tested substrate) [Singh 2015]; substrate specificity of enzyme PRL, overview. The enzyme also hydrolyzes adenosine diphosphate, fructose 6-phosphate, sodium alpha-naphthyl phosphate, and phosphoenol pyruvate [Singh 2015]; O-phospho-L-serine + H2O -> L-serine + phosphate (very low activity with) [Singh 2015]; O-phospho-L-threonine + H2O -> L-threonine + phosphate [Singh 2015]; O-phospho-L-tyrosine + H2O -> L-tyrosine + phosphate [Singh 2015]
Metals and ions in Setaria cervi: Ca2+ (activates at 2.5 mM) [Singh 2015]; Mg2+ (activates slightly at 2.5 mM) [Singh 2015]; Mn2+ (activates at 2.5 mM) [Singh 2015]
Activators (+) in Setaria cervi: DTT (highly activating at 2 mM) [Singh 2015]
Inhibitors (-) in Setaria cervi: 1,2-Cyclohexanedione (40% inhibition at 1 mM) [Singh 2015]; 1-ethyl-3-dimethylaminopropyl carbodiimide (90% inhibition at 25 mM) [Singh 2015]; 4-hydroxymercuribenzoate (62% inhibition at 2.5 mM) [Singh 2015]; Acetylsalicylic acid (80% inhibition at 0.2 mM) [Singh 2015]; Ag+ (62% inhibition at 2.5 mM) [Singh 2015]; Ammonium molybdate (98% inhibition at 2 mM) [Singh 2015]; cantharidin (17% inhibition at 1 mM) [Singh 2015]; diethylcarbamazine (12% inhibition at 0.2 mM) [Singh 2015]; diethyldicarbonate (7% inhibition at 1 mM) [Singh 2015]; EDTA (51% inhibition at 5 mM) [Singh 2015]; iodoacetic acid (complete inhibition at 1.0 mM) [Singh 2015]; L-(+)-Tartrate (6.5% inhibition at 5 mM) [Singh 2015]; okadaic acid (7.5% inhibition at 0.01 mM) [Singh 2015]; Phenylarsine oxide (a specific PTP inhibitor, 79% inhibition at 1.0 nM) [Singh 2015]; SK7 (a metal chalcone, complete inhibition at 0.02 mM) [Singh 2015]; Sodium fluoride (96% inhibition at 2 mM) [Singh 2015]; sodium orthovanadate (99.5% inhibition at 0.05 mM) [Singh 2015]; Zn2+ (65.5% inhibition at 2.5 mM) [Singh 2015]
Function in Setaria cervi: the purified enzyme seems to harbor Cys, His, Asp, and Arg residues in its active site [Singh 2015]
Expression in Setaria cervi: up-regulated (the enzyme is slightly upregulated at oxidative stress generated by a Fe2+/H2O2/ascorbate system) [Singh 2015]
Localisation in Setaria cervi: membrane (bound) [Singh 2015]
Subunits in Setaria cervi: monomer (1 * 21000, SDS-PAGE, 1 * 20527, mass spectrometry) [Singh 2015]
Molecular weight in Setaria cervi: 21000 Da (gel filtration) [Singh 2015]
pH optimum in Setaria cervi: 5.5 [Singh 2015]
pH range in Setaria cervi: 3.5-8 (activity range, profile overview, maximal activity at pH 5.5) [Singh 2015]
Temperature optimum in Setaria cervi: 37 °C [Singh 2015]
Temperature range in Setaria cervi: 80 °C (activity range, profile overview, maximal activity at 37°C) [Singh 2015]
Thermal stability in Setaria cervi: 60 °C (the enzyme is almost denatured at 60°C) [Singh 2015]
Purification in Setaria cervi: native enzyme from adult females by concanavalin A affinity chromatography and cation exchange chromatography to homogeneity [Singh 2015]
Names used in Setaria cervi: acid phosphatase activity [Singh 2015]; PRL [Singh 2015]; protein tyrosine phosphatase [Singh 2015]; PTP [Singh 2015]

Protein in Leishmania major: studied in [Aguirre-Garcia 2006, Nascimento 2006]; PRL-1 (Q4QEZ7) [Leitherer 2017]
Natural substrates and products in Leishmania major: [a protein]-tyrosine phosphate + H2O -> [a protein]-tyrosine + phosphate [Leitherer 2017]
Substrates and products in Leishmania major: p-nitrophenyl phosphate + H2O -> p-nitrophenol + phosphate [Nascimento 2006]; 4-nitrophenyl phosphate + H2O -> 4-nitrophenol + phosphate [Leitherer 2017]; strict specificity of Spd1837 for phosphotyrosine residues [Leitherer 2017]
Inhibitors (-) in Leishmania major: Ammonium molybdate (complete inhibition of enzyme isolated from metacyclic stage, 75% inhibition of enzyme from procyclic stage) [Aguirre-Garcia 2006]; dephostatin (complete inhibition of enzyme isolated from metacyclic stage, 28% inhibition of enzyme from procyclic stage) [Aguirre-Garcia 2006]; okadaic acid (complete inhibition of enzyme isolated from metacyclic stage, 35% inhibition of enzyme from procyclic stage) [Aguirre-Garcia 2006]; sodium orthovanadate (complete inhibition of enzyme isolated from metacyclic stage, 30% inhibition of enzyme from procyclic stage) [Aguirre-Garcia 2006]; sodium tungstate (complete inhibition of enzyme isolated from metacyclic stage, 50% inhibition of enzyme from procyclic stage) [Aguirre-Garcia 2006]; Trifluoperazine (complete inhibition of enzyme isolated from metacyclic stage, 18% inhibition of enzyme from procyclic stage) [Aguirre-Garcia 2006]; Na3VO4 [Nascimento 2006]; potassium bisperoxo(1,10-phenanthroline)oxovanadate [Nascimento 2006]
KM in Leishmania major: 0.00932 mM for 4-nitrophenyl phosphate (pH 6.0, 37°C, recombinant His-tagged enzyme) [Leitherer 2017]
Function in Leishmania major: evolution (the Leishmania major phosphatase LmPRL-1 is a homologue of the human PRLs) [Leitherer 2017]; physiological function (the parasite enzyme LmPRL-1 shows a strong structural similarity to the human phosphatases of regenerating liver, PRL-1, -2, and -3, that regulate the proliferation, differentiation, and motility of cells) [Leitherer 2017]
Localisation in Leishmania major: cytoplasm (in procyclic stage, scattered throughout the cytoplasm) [Aguirre-Garcia 2006]; membrane (in metacyclic stage, membrane-associated) [Aguirre-Garcia 2006]; exosome [Leitherer 2017]; extracellular (the enzyme secreted) [Leitherer 2017]; subcellular localization of LmPRL-1 in Leishmania major promastigotes depends on its C-terminal farnesylation [Leitherer 2017]
Source tissue in Leishmania major: promastigote [Aguirre-Garcia 2006, Nascimento 2006, Leitherer 2017]; amastigote [Leitherer 2017]; the phosphatase is predominantly expressed and secreted by promastigotes via the exosome route. Ectopic expression of LmPRL-1 in Leishmania major leads to an increased number of parasites in host macrophages [Leitherer 2017]
Post-translational modification in Leishmania major: subcellular localization of LmPRL-1 in Leishmania major promastigotes depends on its C-terminal farnesylation [Leitherer 2017]
Variants in Leishmania major: C172S (site-directed mutagenesis) [Leitherer 2017]
Subunits in Leishmania major: x * 55000-60000, SDS-PAGE [Aguirre-Garcia 2006]; the structures of the protein consists of alpha-helices surrounding a five-stranded beta-sheet, which represents the canonical structure of tyrosine phosphatases [Leitherer 2017]
Molecular weight in Leishmania major: 55000 Da (SDS-PAGE) [Nascimento 2006]
pH optimum in Leishmania major: 6 (recombinant enzyme) [Leitherer 2017]
Temperature optimum in Leishmania major: 37 °C (assay at) [Leitherer 2017]
Cloning in Leishmania major: expressed in COS-7 cells [Nascimento 2006]; gene PRL-1, the gene is located on chromosome 16, sequence comparisons and phylogenetic analysis, recombinant expression of His6-LmPRL-1 in Escherichia coli, recombinant ectopical expression of hemagglutinin (HA3)-tagged LmPRL-1 in Leishmania major parasites, HA3-tagged LmPRL-1 is secreted by Leishmania major promastigotes inside exosomes [Leitherer 2017]
Purification in Leishmania major: His-bind resin chromatography [Nascimento 2006]; recombinant His6-LmPRL-1 from Escherichia coli by nickel affinity chromatography [Leitherer 2017]
Names used in Leishmania major: protein-tyrosine phosphatase [Nascimento 2006]; PTP1 [Nascimento 2006]; LMJF_16_0230 [Leitherer 2017]; LmPRL-1 [Leitherer 2017]; PRL-1 [Leitherer 2017]; protein tyrosine phosphatase [Leitherer 2017]; PTP [Leitherer 2017]

References:
[Rotenberg 1987] Rotenberg, S.A.; Brautigan, D.L. Membrane protein phosphotyrosine phosphatase in rabbit kidney. Proteolysis activates the enzyme and generates soluble catalytic fragments (1987), Biochem. J., 243, 747-754.
[Lim Tung 1987] Lim Tung, H.Y.; Reed, L.J. Identification and purification of a cytosolic phosphotyrosyl protein phosphatase from bovine spleen (1987), Anal. Biochem., 161, 412-419.
[Lau 1985] Lau, K.H.W.; Farley, J.R.; Baylink, D.J. Phosphotyrosyl-specific protein phosphatase activity of a bovine skeletal acid phosphatase isoenzyme. Comparison with the phosphotyrosyl protein phosphatase activity of skeletal alkaline phosphatase (1985), J. Biol. Chem., 260, 4653-4660.
[Chernoff 1983] Chernoff, J.; Li, H.C. Multiple forms of phosphotyrosyl- and phosphoseryl-protein phosphatase from cardiac muscle: partial purification and characterization of an EDTA-stimulated phosphotyrosyl-protein phosphatase (1983), Arch. Biochem. Biophys., 226, 517-530.
[Fukami 1982] Fukami, Y.; Lipman, F. Purification of a specific reversible tyrosine-O-phosphate phosphatase (1982), Proc. Natl. Acad. Sci. USA, 79, 4275-4279.
[Ballou 1986] Ballou, L.M.; Fischer, E.H. Phosphoprotein phosphatases (1986), The Enzymes, 3rd Ed. (Boyer, P. D. ,ed.), 17, 311-361.
[Foulkes 1983] Foulkes, J.G. Phosphotyrosyl-protein phosphatases (1983), Curr. Top. Microbiol. Immunol., 107, 163-180.
[Buzalaf 1998] Buzalaf, M.A.R.; Taga, E.M.; Granjeiro, J.M.; Ferreira, C.V.; Lourencao, V.A.; Ortega, M.M.; Poletto, D.W.; Aoyama, H. Kinetic characterization of bovine lung low-molecular-weight protein tyrosine phosphatase (1998), Exp. Lung Res., 24, 269-272.
[Fauman 1996] Fauman, E.B.; Yuvaniyama, C.; Schubert, H.L.; Suckey, J.A.; Saper, m.A. The x-ray crystal structures of Yersinia tyrosine phosphatase with bound tungstate and nitrate. Mechanistic implications (1996), J. Biol. Chem., 271, 18780-18788.
[Zhang 1992] Zhang, Z.Y.; Clemens, J.C.; Schubert, H.L.; Stuckey, J.A.; Fischer, M.W.F.; Hume, D.M.; Saper, M.A.; Dixon, J.E. Expression, purification, and physicochemical characterization of a recombinant Yersinia protein tyrosine phosphatase (1992), J. Biol. Chem., 267, 23759-23766.
[Ingebritsen 1991] Ingebritsen, T.S. Resolution and characterization of multiple protein-tyrosine phosphatase activities (1991), Methods Enzymol., 201, 201451-465.
[Singh 1990] Singh, T.J. Characterization of a bovine brain magnesium-dependent phosphotyrosine protein phosphatase that is inhibited by micromolar concentrations of calcium (1990), Biochem. Biophys. Res. Commun., 167, 621-627.
[Zhang 2003] Zhang, Z.Y. Chemical and mechanistic approaches to the study of protein tyrosine phosphatases (2003), Acc. Chem. Res., 36, 385-392.
[Czyryca 2001] Czyryca, P.G.; Hengge, A.C. The mechanism of the phosphoryl transfer catalyzed by Yersinia protein-tyrosine phosphatase: a computational and isotope effect study (2001), Biochim. Biophys. Acta, 1547, 245-253.
[Kolmodin 2001] Kolmodin, K.; Aqvist, J. The catalytic mechanism of protein tyrosine phosphatases revisited (2001), FEBS Lett., 498, 208-213.
[Montagna 2001] Montagna, L.G.; Ivanov, M.I.; Bliska, J.B. Identification of residues in the N-terminal domain of the Yersinia tyrosine phosphatase that are critical for substrate recognition (2001), J. Biol. Chem., 276, 5005-5011.
[Granjeiro 2004] Granjeiro, J.M.; Miranda, M.A.; da Gloria, S.T.M.M.; Ferreira, C.V.; Taga, E.M.; Aoyama, H.; Volpe, P.L. Effect of homologous series of n-alkyl sulfates and n-alkyl trimethylammonium bromides on low molecular mass protein tyrosine phosphatase activity (2004), Mol. Cell. Biochem., 265, 133-140.
[Aguirre-Garcia 2006] Aguirre-Garcia, M.M.; Escalona-Montano, A.R.; Bakalara, N.; Perez-Torres, A.; Gutierrez-Kobeh, L.; Becker, I. Leishmania major: detection of membrane-bound protein tyrosine phosphatase (2006), Parasitology, 132, 641-649.
[Li 2006] Li, Z.; Wang, Z.; Peng, G.; Yin, Y.; Zhao, H.; Cao, Y.; Xia, Y. Purification and characterization of a novel thermostable extracellular protein tyrosine phosphatase from Metarhizium anisopliae strain CQMa102 (2006), Biosci. Biotechnol. Biochem., 70, 1961-1968.
[Nascimento 2006] Nascimento, M.; Zhang, W.W.; Ghosh, A.; Houston, D.R.; Berghuis, A.M.; Olivier, M.; Matlashewski, G. Identification and characterization of a protein-tyrosine phosphatase in Leishmania: Involvement in virulence (2006), J. Biol. Chem., 281, 36257-36268.
[Granot-Attas 2008] Granot-Attas, S.; Elson, A. Protein tyrosine phosphatases in osteoclast differentiation, adhesion, and bone resorption (2008), Eur. J. Cell Biol., 87, 479-490.
[Kakazu 2008] Kakazu, A.; Sharma, G.; Bazan, H.E. Association of protein tyrosine phosphatases (PTPs)-1B with c-Met receptor and modulation of corneal epithelial wound healing (2008), Invest. Ophthalmol. Vis. Sci., 49, 2927-2935.
[Chang 2008] Chang, Y.C.; Lin, S.Y.; Liang, S.Y.; Pan, K.T.; Chou, C.C.; Chen, C.H.; Liao, C.L.; Khoo, K.H.; Meng, T.C. Tyrosine phosphoproteomics and identification of substrates of protein tyrosine phosphatase dPTP61F in Drosophila S2 cells by mass spectrometry-based substrate trapping strategy (2008), J. Proteome Res., 7, 1055-1066.
[Chatterjee 2008] Chatterjee, D.; Mitra, A.; Levina, A.; Lay, P.A. A potential role for protein tyrosine phosphatase inhibition by a RuIII-edta complex (edta = ethylenediaminetetraacetate) in its biological activity (2008), Chem. Commun. (Camb. ), 2008, 2864-2866.
[Zhang 2017] Zhang, X.; Yang, S.; Li, X.; Zhu, P.; Xie, E.; Li, Z. Expression, purification, and characterization of a novel acid phosphatase that displays protein tyrosine phosphatases activity from Metarhizium anisopliae strain CQMa102 (2017), Biosci. Biotechnol. Biochem., 81, 2292-2300 .
[Leitherer 2017] Leitherer, S.; Clos, J.; Liebler-Tenorio, E.M.; Schleicher, U.; Bogdan, C.; Soulat, D. Characterization of the protein tyrosine phosphatase LmPRL-1 secreted by Leishmania major via the exosome pathway (2017), Infect. Immun., 85, e00084-17 .
[Singh 2015] Singh, N.; Yadav, S.; Rathaur, S. Identification and characterization of novel membrane-bound PRL protein tyrosine phosphatases from Setaria cervi, a bovine filarial parasite (2015), Parasitol. Res., 114, 4267-4279 .